TyrR regulon
Shewanella sp ANA-3, RegPrecise 3

Biological process: Amino acid utilization
Effector: Tyrosine; Phenylalanine
Regulator family: TyrR
Regulator locus tag: Shewana3_2779
Regulog: TyrR - Shewanellaceae
Regulator type: Transcription factor
Regulation mode: activator
Size: 37 genes in 18 operons
Method: comparative genomics reconstruction; positions are relative to the first gene's start codon

Regulated operons:
Operon liuR-liuA-liuB-liuC-liuD-liuE-liuF-liuG
  Site: GTGGCAACAAGAATTGACAA at -105 (score 4.6)
  liuR (Shewana3_1673): Predicted transcriptional regulator LiuR of leucine degradation pathway, MerR family
  liuA (Shewana3_1672): Isovaleryl-CoA dehydrogenase (EC 1.3.99.10)
  liuB (Shewana3_1671): Methylcrotonyl-CoA carboxylase carboxyl transferase subunit (EC 6.4.1.4)
  liuC (Shewana3_1670): Methylglutaconyl-CoA hydratase (EC 4.2.1.18)
  liuD (Shewana3_1669): Methylcrotonyl-CoA carboxylase biotin-containing subunit (EC 6.4.1.4)
  liuE (Shewana3_1668): Hydroxymethylglutaryl-CoA lyase (EC 4.1.3.4)
  liuF (Shewana3_1667): Succinyl-CoA:3-ketoacid-coenzyme A transferase subunit A (EC 2.8.3.5)
  liuG (Shewana3_1666): Succinyl-CoA:3-ketoacid-coenzyme A transferase subunit B (EC 2.8.3.5)
Operon emrD
  Site: GTGTAAGCTTAGTTTGACAA at -152 (score 4.6)
  emrD (Shewana3_1989): multidrug resistance protein D
Operon hmgC-hmgB
  Sites: ATGTAACAGTATCGTTCCAC at -320 (score 3.8); ACGTAATGATTAGTTTACAA at -236 (score 4.4)
  hmgC (Shewana3_2778): Fumarylacetoacetase (EC 3.7.1.2)
  hmgB (Shewana3_2777): Maleylacetoacetate isomerase (EC 5.2.1.2)
Operon tyrR
  Site: CTGTAAACTAGACTTGCCAC at -205 (score 4.7)
  tyrR (Shewana3_2779): Transcriptional regulator of aromatic amino acid biosynthesis
Operon aprE2
  Site: TTGTCATTCTTTATTTACAG at -189 (score 4.7)
  aprE2 (Shewana3_2745): Cold-active alkaline serine protease (EC 3.4.21.62)
Operon brnQ
  Site: GTGTAAACATAGATTTGCAC at -106 (score 5.1)
  brnQ (Shewana3_3332): Branched-chain amino acid transport system carrier protein
Operon putA
  Site: TTGTCAATTGAGCGTTACAT at -197 (score 4.6)
  putA (Shewana3_0819): Proline dehydrogenase (EC 1.5.99.8) (Proline oxidase) / Delta-1-pyrroline-5-carboxylate dehydrogenase (EC 1.5.1.12)
Operon aroA
  Sites: CTGGCAAAAAAGCCTGCCAA at -300 (score 3.9); TTGTAATCTTAACTTGACGC at -102 (score 4.5)
  aroA (Shewana3_1975): 5-Enolpyruvylshikimate-3-phosphate synthase (EC 2.5.1.19)
Operon tdo-kyn
  Site: GTGTAAATAAAAAGTGGCAT at -179 (score 4.5)
  tdo (Shewana3_0294): tryptophan 2,3-dioxygenase
  kyn (Shewana3_0295): kynureninase (tryptophan degradation)
Operon tyrB
  Site: TTGGCAGGCTTTTTTGCCAG at -155 (score 3.9)
  tyrB (Shewana3_1974): Tyrosine aminotransferase (EC 2.6.1.42)
Operon mdeA
  Site: ATGTAACAACTTAGTTACAG at -208 (score 3.9)
  mdeA (Shewana3_2643): Methionine gamma-lyase (EC 4.4.1.11)
Operon pep3
  Site: ATGGTAATTTTTAGTTACAA at -172 (score 4.2)
  pep3 (Shewana3_0759): peptidase, M13 family
Operon aprE
  Site: TTTGAAATTATTCATTCCAA at -357 (score 3.9)
  aprE (Shewana3_1443): Alkaline serine protease
Operon aceB-aceA
  Site: CTGTATATTTAAATTTTCAA at -372 (score 4.3)
  aceB (Shewana3_2943): Malate synthase (EC 2.3.3.9)
  aceA (Shewana3_2942): Isocitrate lyase (EC 4.1.3.1)
Operon ivdA-ivdB-ivdC-ivdD-ivdE-ivdF-ivdG
  Site: CTGTAAATCCTGACTGACAA at -159 (score 4.4)
  ivdA (Shewana3_2771): 3-ketoacyl-CoA thiolase [isoleucine degradation] (EC 2.3.1.16)
  ivdB (Shewana3_2770): Methylmalonate-semialdehyde dehydrogenase (EC 1.2.1.27)
  ivdC (Shewana3_2769): Branched-chain acyl-CoA dehydrogenase (EC 1.3.99.12)
  ivdD (Shewana3_2768): Enoyl-CoA hydratase [valine degradation] (EC 4.2.1.17) / Enoyl-CoA hydratase [isoleucine degradation] (EC 4.2.1.17)
  ivdE (Shewana3_2767): 3-hydroxyisobutyryl-CoA hydrolase (EC 3.1.2.4)
  ivdF (Shewana3_2766): 3-hydroxyisobutyrate dehydrogenase (EC 1.1.1.31)
  ivdG (Shewana3_2765): 3-hydroxyacyl-CoA dehydrogenase [isoleucine degradation] (EC 1.1.1.35)
Operon bkdA1-bkdA2-bkdB
  Site: TTGTAAAGCATTATATACAT at -160 (score 4.8)
  bkdA1 (Shewana3_2131): Branched-chain alpha-keto acid dehydrogenase, E1 component, alpha subunit (EC 1.2.4.4)
  bkdA2 (Shewana3_2130): Branched-chain alpha-keto acid dehydrogenase, E1 component, beta subunit (EC 1.2.4.4)
  bkdB (Shewana3_2129): Dihydrolipoamide acyltransferase component of branched-chain alpha-keto acid dehydrogenase complex (EC 2.3.1.168)
Operon phhA-phhB
  Site: TTGTAATATTTGCTTTACGT at -122 (score 4.4)
  phhA (Shewana3_2781): Phenylalanine-4-hydroxylase (EC 1.14.16.1)
  phhB (Shewana3_2780): Pterin-4-alpha-carbinolamine dehydratase (EC 4.2.1.96)
Operon ldh
  Site: GTGGAAAGCTAGATTGCCAC at -154 (score 5.2)
  ldh (Shewana3_1742): Leucine dehydrogenase (EC 1.4.1.9)
